Pentose phosphate pathway (SBGN)
Conversion of KEGG metabolic pathways to SBGN maps including automatic layout. Tobias Czauderna, et al. BMC Bioinformatics. 2013;14:250-250. PMC3765910, F4

Pentose phosphate pathway (SBGN). Pentose phosphate pathway from the KEGG database (http://www.kegg.jp/kegg/pathway/map/map00030.html), downloaded as KGML file, translated to SBGN and laid out using constraints with the described method.
